Reaction catalysed:
- a 3-O-[N-acetyl-alpha-D-galactosaminyl]-L-seryl-[protein] + H2O = N-acetyl-D-galactosamine + L-seryl-[protein]
- a 3-O-[N-acetyl-alpha-D-galactosaminyl]-L-threonyl-[protein] + H2O = N-acetyl-D-galactosamine + L-threonyl-[protein]
Rhea reactions: a 3-O-[N-acetyl-alpha-D-galactosaminyl]-L-seryl-[protein] + H2O = N-acetyl-D-galactosamine + L-seryl-[protein] (RHEA:70555); a 3-O-[N-acetyl-alpha-D-galactosaminyl]-L-threonyl-[protein] + H2O = N-acetyl-D-galactosamine + L-threonyl-[protein] (RHEA:70559)

This is EC 3.2.1.217, exo-acting protein-alpha-N-acetylgalactosaminidase.
Class: Hydrolases (EC 3.-.-.-) > Glycosylases (EC 3.2.-.-) > Glycosidases, i.e. enzymes hydrolyzing O- and S-glycosyl compounds (EC 3.2.1.-)
Comments:
- The enzyme, which belongs to the glycosylhydrolase 31 (GH31) family, is an exo-acting alpha-N-acetylgalactosaminidase that acts on the innermost alpha-GalNAc residues at the core of O-glycans when no other saccharides are attached to it.
- Unlike EC 3.2.1.49, it is not able to act on blood group A antigen.
